MNXR103716: RE2675

Reaction: NADH + O2 + Dihydroceramide = N-acylsphingosine + NAD(+) + 2 H2O
Not balanced or not checked.
Compounds:
- NADH (MNXM10; chebi:57945), C21H27N7O14P2, charge -2, SMILES NC(=O)C1=CN([C@@H]2O[C@H](COP(=O)([O-])OP(=O)([O-])OC[C@H]3O[C@@H](N4C=NC5=C4N=CN=C5N)[C@H](O)[C@@H]3O)[C@@H](O)[C@H]2O)C=CC1
- O2 (MNXM735438; chebi:15379), O2, charge 0, SMILES O=O
- Dihydroceramide (MNXM738869; biggM:dhcrm_cho), C19H38NO3*, charge 0, SMILES [*]C(=O)N[C@@H](CO)[C@H](O)CCCCCCCCCCCCCCC
- N-acylsphingosine (MNXM726199; biggM:crm_cho), C19H36NO3*, charge 0, SMILES [*]C(=O)N[C@@H](CO)[C@H](O)/C=C/CCCCCCCCCCCCC
- NAD(+) (MNXM8; chebi:57540), C21H26N7O14P2, charge -1, SMILES NC(=O)C1=CC=C[N+]([C@@H]2O[C@H](COP(=O)([O-])OP(=O)([O-])OC[C@H]3O[C@@H](N4C=NC5=C4N=CN=C5N)[C@H](O)[C@@H]3O)[C@@H](O)[C@H]2O)=C1
- H2O (WATER; mnx:WATER), H2O, charge 0, SMILES [H]O[H]

The same reaction in each source database:
- BiGG RE2675C (RE2675): 2 H2O H2O + Nicotinamide adenine dinucleotide + N-acylsphingosine = H+ + Nicotinamide adenine dinucleotide - reduced + O2 O2 + Dihydroceramide
